An enzyme

Reaction:
* ATP + cytidine 5'-diphosphoramidate = ADP + cytidine 3'-phospho-5'-diphosphoramidate

Reactions in KEGG:
* ATP + Cytidine 5'-diphosphoramidate <=> ADP + Cytidine 3'-phospho-5'-diphosphoramidate (R12246)

Substrates:
* ATP; cytidine 5'-diphosphoramidate

Products:
* ADP; cytidine 3'-phospho-5'-diphosphoramidate

The enzyme described above: cytidine diphosphoramidate kinase
EC 2.7.1.224
Class: Transferases > Transferring phosphorus-containing groups > Phosphotransferases with an alcohol group as acceptor
Systematic name: ATP:cytidine 5'-diphosphoramidate 3'-phosphotransferase

Comment:
* The enzyme, characterized from the bacterium Campylobacter jejuni, is involved in formation of a unique O-methyl phosphoramidate modification on specific sugar residues within the bacterium's capsular polysaccharides.

Orthologs:
* cytidine diphosphoramidate kinase (K23148)

History:
* EC 2.7.1.224 created 2018

References:
* Taylor ZW and Raushel FM. Cytidine Diphosphoramidate Kinase: An Enzyme Required for the Biosynthesis of the O-Methyl Phosphoramidate Modification in the Capsular Polysaccharides of Campylobacter jejuni. Biochemistry 57:2238-2244 (2018) PMID:29578334
